GUCY1A1 (guanylate cyclase 1, soluble, alpha 3)
Signalling relations curated in SPIKE. Organism: Homo sapiens.

Member of: SGC alpha (family); SGC(A3-B2) (complex); SGC(A3-B3) (complex)